MNXR152321: UDP-alpha-D-glucose:1,2-diacyl-sn-glycerol 3-beta-D-glucosyltransferase

Reaction: UDP (MNXM1102128) + H(+) (MNXM1) + a 1,2-diacyl-3-O-(beta-D-glucopyranosyl)-sn-glycerol (MNXM726129) = UDP-alpha-D-glucose (MNXM1364019) + 1,2-Diacyl-sn-glycerol (MNXM738570)
Mass and charge balanced.
EC numbers: 2.4.1.315 (diglucosyl diacylglycerol synthase (1,6-linking)); 2.4.1.336 (monoglucosyldiacylglycerol synthase)

The same reaction in each source database:
- KEGG R02689 (UDP-alpha-D-glucose:1,2-diacyl-sn-glycerol 3-beta-D-glucosyltransferase): UDP-glucose + 1,2-Diacyl-sn-glycerol <=> UDP + 3-D-Glucosyl-1,2-diacylglycerol
